Organism: Homo sapiens
Source: DisGeNet, disease

Members (4):
EHHADH, GPX3, SLC2A2, SLC34A1

Category: Fanconi Syndrome